Organism: Homo sapiens
Source: TRRUST v2
Content: regulatory links found by sentence-based text mining and checked by hand

Activated targets (21):
- EP300 (EP300 lysine acetyltransferase): PMID 11782371, 11405179
- CDKN1B (cyclin dependent kinase inhibitor 1B): PMID 18025037, 16331276
- VEGFA (vascular endothelial growth factor A): PMID 16543242
- RNASEL (ribonuclease L): PMID 15940267
- IRF9 (interferon regulatory factor 9): PMID 12212615
- DDB2 (damage specific DNA binding protein 2): PMID 12170778
- CDKN1A (cyclin dependent kinase inhibitor 1A): PMID 16735508, 18025037, 21245169, 10196224, 11394910, 12647291, 9926942
- STAT1 (signal transducer and activator of transcription 1): PMID 17374731
- MAD2L1 (mitotic arrest deficient 2 like 1): PMID 15563594
- ASPM (assembly factor for spindle microtubules): PMID 16123590
- DDIT3 (DNA damage inducible transcript 3): PMID 21700680
- IFNA1 (interferon alpha 1): PMID 17374731
- CYP19A1 (cytochrome P450 family 19 subfamily A member 1): PMID 21087664, 19445691
- S100A2 (S100 calcium binding protein A2): PMID 24556685
- FST (follistatin): PMID 22685544
- IRF7 (interferon regulatory factor 7): PMID 17374731
- ESR1 (estrogen receptor 1): PMID 20060929
- STAT2 (signal transducer and activator of transcription 2): PMID 17374731
- ATM (ATM serine/threonine kinase): PMID 22832221
- MDM2 (MDM2 proto-oncogene): PMID 11256609
- SIRT1 (sirtuin 1): PMID 18851829, 20160719, 21407215, 9000507

Repressed targets (14):
- HSPA5 (heat shock protein family A (Hsp70) member 5): PMID 18776923
- KHSRP (KH-type splicing regulatory protein): PMID 21099359
- EGFR (epidermal growth factor receptor): PMID 21396117
- CTSD (cathepsin D): PMID 11244506
- FOXC2 (forkhead box C2): PMID 22120723
- CDH3 (cadherin 3): PMID 22120723, 19882246
- CXCL1 (C-X-C motif chemokine ligand 1): PMID 22120723
- TFF1 (trefoil factor 1): PMID 11244506
- FOXC1 (forkhead box C1): PMID 22120723
- HMGA2 (high mobility group AT-hook 2): PMID 20007691
- HNRNPA2B1 (heterogeneous nuclear ribonucleoprotein A2/B1): PMID 21099359
- IGF1 (insulin like growth factor 1): PMID 18045956
- AREG (amphiregulin): PMID 20103632
- E2F6 (E2F transcription factor 6): PMID 17096023

Targets reported both ways (1):
- GADD45A (growth arrest and DNA damage inducible alpha): PMID 10962562, 17428466, 18025037, 18350249, 11777930, 12647291

Targets, direction not stated (21):
- BACH1 (BTB domain and CNC homolog 1): PMID 14576433
- BRCA2 (BRCA2 DNA repair associated): PMID 11405179
- CASR (calcium sensing receptor): PMID 21296416
- CCNB1 (cyclin B1): PMID 12647291
- CCND1 (cyclin D1): PMID 12032322
- CYP1A1 (cytochrome P450 family 1 subfamily A member 1): PMID 16567799
- CYP1B1 (cytochrome P450 family 1 subfamily B member 1): PMID 16567799
- EGR1 (early growth response 1): PMID 20103632
- FOS (Fos proto-oncogene, AP-1 transcription factor subunit): PMID 11313879
- HIF1A (hypoxia inducible factor 1 subunit alpha): PMID 16543242
- IGF1R (insulin like growth factor 1 receptor): PMID 11001824, 19223505
- JAK1 (Janus kinase 1): PMID 11163768
- JAK2 (Janus kinase 2): PMID 11163768
- KRT17 (keratin 17): PMID 19882246
- KRT18 (keratin 18): PMID 15831101
- KRT5 (keratin 5): PMID 16241993, 19882246
- MDC1 (mediator of DNA damage checkpoint 1): PMID 22942284
- MYC (MYC proto-oncogene, bHLH transcription factor): PMID 12032322, 12646176
- STAT3 (signal transducer and activator of transcription 3): PMID 11163768
- TP63 (tumor protein p63): PMID 16241993
- XPC (XPC complex subunit, DNA damage recognition and repair factor): PMID 12647291

Transcription factor: BRCA1 (BRCA1 DNA repair associated)
